Vascular Endothelial Growth Factors
Rattus norvegicus, Comparative Toxicogenomics Database, MeSH D042442

Vascular Endothelial Growth Factors deficiency results in decreased expression of protein:
- Bcl2 (PMID 10960447)

Effects on cell and tissue processes:
- Vascular Endothelial Growth Factors deficiency results in increased apoptotic process, in Liver, Endothelial Cells, Cells, Cultured (PMID 10960447)
